Fatty acid biosynthesis in Methylobacterium radiotolerans (strain ATCC 27329 / DSM 1819 / JCM 2831 / NBRC 15690 / NCIMB 10815 / 0-1)

Class: Lipid metabolism

Member: Acyl carrier protein, gene acpP (Mrad2831_1898), UniProt B1LTE7
  Location: Cytoplasm
  Function: Carrier of the growing fatty acid chain in fatty acid biosynthesis.
  Evidence for the pathway: by sequence model
